One subsystem of Salb-GEM, a genome-scale metabolic model of Streptomyces albus J1074: 4 reactions and 14 genes.
The model file names no subsystems; reactions are grouped by the subsystem or pathway that their identifiers have in BiGG, VMH, KEGG or MetaCyc, so a group may be only a fragment of its pathway.

1. Putative transmembrane efflux protein CpkF
   6-(3-(prop-1-en-1-yl)-[2,2-bioxiran]-3-yl)-2,3-dihydropyridine [cytoplasm] -> 6-(3-(prop-1-en-1-yl)-[2,2-bioxiran]-3-yl)-2,3-dihydropyridine [extracellular]
   Genes: XNR_0015 or XNR_5280 or XNR_5924
   Note: Included by getModelFromHomology

2. CpkA initiation
   Acyl carrier protein (specific to coelimycin) + 9 H+ + 3 Malonyl-CoA -> 3 CO2 + 3 CoA + 2 H2O + 2,4-Hexadienoyl-ACP (n-C6:2ACP)  (cytoplasm)
   Genes: XNR_0021 or XNR_0204 or XNR_5854 or XNR_5855 or XNR_5856 or XNR_5857 or XNR_5858 or XNR_5861 or XNR_5916 or XNR_5917 or XNR_5918
   Note: Included by getModelFromHomology

3. CpkB polyketide elongation 1
   4 H+ + 2,4-Hexadienoyl-ACP (n-C6:2ACP) + 2 Malonyl-CoA -> 2 CO2 + 2 CoA + 3-Hydroxy-2,4,6-Decatetraenoyl-[acyl-carrier protein] + H2O  (cytoplasm)
   Genes: XNR_5854 or XNR_5855 or XNR_5856 or XNR_5857 or XNR_5858 or XNR_5861 or XNR_5916
   Note: Included by getModelFromHomology

4. CpkC polyketide elongation 2 and thioester reductase
   3-Hydroxy-2,4,6-Decatetraenoyl-[acyl-carrier protein] + 3 H+ + Malonyl-CoA + NADH -> Acyl carrier protein (specific to coelimycin) + CO2 + CoA + H2O + 5-Hydroxydodeca-2,6,8,10-tetraenal + NAD+  (cytoplasm)
   Genes: XNR_5854 or XNR_5855 or XNR_5856 or XNR_5857 or XNR_5858 or XNR_5861
   Note: Included by getModelFromHomology

Subsystem: Coelimycin Biosynthesis